# Cediranib
KEGG drug group DG01360

## Class
* Antineoplastic
* DG01918  Tyrosine kinase inhibitor
* DG01917  Receptor tyrosine kinase inhibitor
* DG03203  VEGFR inhibitor

## Members
* D08881  Cediranib (USAN/INN)
* D08883  Cediranib maleate (JAN/USAN)

## Comment
* ATC code: L01EK02
